A lipid-related gene of Macaca mulatta (LIPID MAPS Proteome Database).

The entry described above is Prmt2, protein arginine methyltransferase 2 (Macaca mulatta).